L-isoleucine biosynthesis in Bacillus mycoides (strain KBAB4) (Bacillus weihenstephanensis)

Class: Amino-acid biosynthesis

Sub-pathway: L-isoleucine from 2-oxobutanoate
Step 3 of 4: Dihydroxy-acid dehydratase, gene ilvD (BcerKBAB4_1710), UniProt A9VPN7, EC 4.2.1.9
  (2R)-2,3-dihydroxy-3-methylbutanoate => 3-methyl-2-oxobutanoate + H2O [RHEA:24809]
  (2R,3R)-2,3-dihydroxy-3-methylpentanoate => (S)-3-methyl-2-oxopentanoate + H2O [RHEA:27694]
  Cofactors: [2Fe-2S] cluster, Mg(2+)
  Evidence for the pathway: by sequence model
